Category: Cytosol;Mitochondria
Organism: Homo sapiens
Source: HPA subcellular, additional location

Members (12):
1. ARGLU1, DLST, HNRNPLL, HRC, MYH10, MYMX, PGF, PNPLA3, RAD51, SLC27A1, USP48, ZNF445